Caption: Poly-3-hydroxybutyrate synthesis pathway from Cupriavidus necator
Paper: Analysis of Poly-3-Hydroxybutyrate
Production with
Different Microorganisms Using the Dynamic Simulations for Evaluation
of Economic Potential Approach. Willians de Oliveira Santos, et al. ACS Omega. 2025 Jun 11;10(26). PMC12242656, F1
Pathway figure: Analysis of Poly-3-Hydroxybutyrate Production with Different Microorganisms Using the Dynamic Simulations for Evaluation of Economic Potential Approach
